HDAC4: innate immunity interactions
Curated in InnateDB. Organism: Homo sapiens.

APP physically associates with HDAC4 (physical association). protein array, PMID 21832049
Dnajb6 directly interacts with HDAC4 (direct interaction). pull down, PMID 16260608
Dnajb6 physically associates with HDAC4 (physical association). anti tag coimmunoprecipitation, heart, PMID 16260608
HDAC4 physically associates with MIF4GD (physical association). coimmunoprecipitation, epithelial cell, embryonic kidney cell line, PMID 21988832
HDAC4 physically associates with MIF4GD (physical association). pull down, epithelial cell, embryonic kidney cell line, PMID 21988832